CSN1S1 (casein alpha s1)
Homo sapiens, iPTMnet

Substrates (phosphorylation sites) (1):
- RELA (RELA proto-oncogene, NF-kB subunit): S529 (SIGNOR); PMID 21232017
